JMJD1C: pathway-derived functional interactions
Reactome functional interaction network. Organism: Homo sapiens.

JMJD1C acts on [catalysis] H3-3A, H3C1, H3C15.
JMJD1C is acted on by [expression control] TAF1.